Organism: Homo sapiens

Ligands in cell-cell communication lists:
1. ADAM15 (Disintegrin and metalloproteinase domain-containing protein 15): listed by CellTalkDB, Cellinker (via LIANA), ConnectomeDB2025, EMBRACE (via LIANA), LIANA consensus, LRdb, NicheNet v1, NicheNet v2, OmniPath ligrecextra, Ramilowski 2015, Raredon 2019, connectomeDB2020, iTALK; plasma membrane ligand; literature supported; stimulation; ADAM; PMID 9914169, 10944520
2. PLG (Plasminogen): listed by CellTalkDB, Cellinker (via LIANA), ConnectomeDB2025, EMBRACE (via LIANA), HPMR (via LIANA), LIANA consensus, LRdb, NicheNet v1, NicheNet v2, OmniPath ligrecextra, Ramilowski 2015, connectomeDB2020, iTALK; secreted ligand; literature supported; stimulation; PMID 15247268
3. VCAM1 (Vascular cell adhesion protein 1): listed by CellTalkDB, Cellinker (via LIANA), ConnectomeDB2025, EMBRACE (via LIANA), Kirouac 2010 (via LIANA), LRdb, NicheNet v1, NicheNet v2, OmniPath ligrecextra, Ramilowski 2015, Raredon 2019, connectomeDB2020, iTALK; secreted ligand; literature supported; stimulation; Cell-cell adhesion; PMID 11751331, 12097820, 19057841, 1689216, 9235944, 19738201, 22623428
4. ADAM17 (Disintegrin and metalloproteinase domain-containing protein 17): listed by CellTalkDB, ConnectomeDB2025, EMBRACE (via LIANA), LIANA consensus, LRdb, NicheNet v1, NicheNet v2, OmniPath ligrecextra, Ramilowski 2015, Raredon 2019, connectomeDB2020, iTALK; plasma membrane ligand; literature supported; stimulation; ADAM; PMID 14970227, 23888051, 30455686, 22413019
5. ADAM9 (Disintegrin and metalloproteinase domain-containing protein 9): listed by CellTalkDB, ConnectomeDB2025, EMBRACE (via LIANA), LIANA consensus, LRdb, NicheNet v1, NicheNet v2, OmniPath ligrecextra, Ramilowski 2015, Raredon 2019, connectomeDB2020, iTALK; plasma membrane ligand; literature supported; stimulation; ADAM; PMID 10825303, 15361064
6. COL18A1 (Collagen alpha-1(XVIII) chain): listed by CellTalkDB, Cellinker (via LIANA), ConnectomeDB2025, EMBRACE (via LIANA), LRdb, NicheNet v1, NicheNet v2, OmniPath ligrecextra, Ramilowski 2015, Raredon 2019, connectomeDB2020, iTALK; secreted ligand; literature supported; stimulation; Collagens; PMID 12682293
7. COL1A1 (Collagen alpha-1(I) chain): listed by CellTalkDB, ConnectomeDB2025, EMBRACE (via LIANA), HPMR (via LIANA), LRdb, NicheNet v1, NicheNet v2, OmniPath ligrecextra, Ramilowski 2015, Raredon 2019, connectomeDB2020, iTALK; secreted ligand; inferred from the human pair; literature supported; stimulation; Collagens; PMID 7688313, 10464311, 31987794, 7716514
8. FBN1 (Fibrillin-1): listed by CellTalkDB, Cellinker (via LIANA), ConnectomeDB2025, EMBRACE (via LIANA), LIANA consensus, LRdb, NicheNet v1, NicheNet v2, OmniPath ligrecextra, Ramilowski 2015, connectomeDB2020, iTALK; secreted ligand; literature supported; predicted; PMID 20686071, 18653538, 8617364
9. FN1 (Fibronectin): listed by CellTalkDB, ConnectomeDB2025, EMBRACE (via LIANA), HPMR (via LIANA), LRdb, NicheNet v1, NicheNet v2, OmniPath ligrecextra, Ramilowski 2015, Raredon 2019, connectomeDB2020, iTALK; secreted ligand; literature supported; stimulation; Fibronectin; PMID 7626807, 7688313, 9842903, 10772816, 11010812, 8120056, 18599809, 26318455, 33962943, 36812915, 6325925, 9117344, 24658351, 19738201, 1532572, 6284125, 26456826, 1694173, 7681433, 25237190, 17015452, 18480047, 17158881, 22451694, 27033701, 21985969
10. HSPG2 (Basement membrane-specific heparan sulfate proteoglycan core protein): listed by CellTalkDB, Cellinker (via LIANA), ConnectomeDB2025, EMBRACE (via LIANA), LIANA consensus, LRdb, NicheNet v1, NicheNet v2, OmniPath ligrecextra, Ramilowski 2015, connectomeDB2020, iTALK; secreted ligand; literature supported; predicted; PMID 26198319, 32196115, 9431988, 24509440, 16713569
11. LAMB1 (Laminin subunit beta-1): listed by CellTalkDB, ConnectomeDB2025, EMBRACE (via LIANA), HPMR (via LIANA), LRdb, NicheNet v1, NicheNet v2, OmniPath ligrecextra, Ramilowski 2015, Raredon 2019, connectomeDB2020, iTALK; secreted ligand; literature supported; stimulation; Laminins; PMID 10842354, 10585296, 11278916, 16413178, 9624186, 15677332, 34188035
12. NPNT (Nephronectin): listed by CellTalkDB, Cellinker (via LIANA), ConnectomeDB2025, EMBRACE (via LIANA), LRdb, NicheNet v1, NicheNet v2, OmniPath ligrecextra, Ramilowski 2015, Raredon 2019, connectomeDB2020, iTALK; secreted ligand; inferred from the human pair; literature supported; stimulation; Matrix (assorted); PMID 11470831
13. TGM2 (Protein-glutamine gamma-glutamyltransferase 2): listed by Baccin 2019 (via LIANA), CellTalkDB, Cellinker (via LIANA), ConnectomeDB2025, EMBRACE (via LIANA), LIANA consensus, LRdb, NicheNet v2, OmniPath ligrecextra, Ramilowski 2015, connectomeDB2020, iTALK; secreted ligand; literature supported; PMID 10684262, 25215932
14. ADAM12 (Disintegrin and metalloproteinase domain-containing protein 12): listed by CellTalkDB, ConnectomeDB2025, EMBRACE (via LIANA), LIANA consensus, LRdb, NicheNet v1, NicheNet v2, OmniPath ligrecextra, Ramilowski 2015, connectomeDB2020, iTALK; plasma membrane ligand; literature supported; stimulation; PMID 10944520, 15242759
15. ANGPT1 (Angiopoietin-1): listed by Baccin 2019 (via LIANA), CellTalkDB, ConnectomeDB2025, EMBRACE (via LIANA), LIANA consensus, LRdb, NicheNet v2, OmniPath ligrecextra, Ramilowski 2015, connectomeDB2020, iTALK; secreted ligand; putative; PMID 15781448, 19379779, 15690488, 11346644
16. COL2A1 (Collagen alpha-1(II) chain): listed by CellTalkDB, ConnectomeDB2025, EMBRACE (via LIANA), HPMR (via LIANA), LRdb, NicheNet v1, NicheNet v2, OmniPath ligrecextra, Ramilowski 2015, connectomeDB2020, iTALK; secreted ligand; literature supported; stimulation; PMID 7688313, 9685391, 30854241, 7520045
17. COL4A1 (Collagen alpha-1(IV) chain): listed by CellTalkDB, ConnectomeDB2025, EMBRACE (via LIANA), LRdb, NicheNet v1, NicheNet v2, OmniPath ligrecextra, Ramilowski 2015, Raredon 2019, connectomeDB2020, iTALK; secreted ligand; literature supported; stimulation; Collagens; PMID 8223488, 10381815
18. CXCL12 (Stromal cell-derived factor 1): listed by CellTalkDB, Cellinker (via LIANA), ConnectomeDB2025, EMBRACE (via LIANA), LIANA consensus, LRdb, NicheNet v2, OmniPath ligrecextra, Ramilowski 2015, connectomeDB2020, iTALK; secreted ligand; literature supported; cytokine; PMID 18448868, 29301984
19. F13A1 (Coagulation factor XIII A chain): listed by CellTalkDB, Cellinker (via LIANA), ConnectomeDB2025, EMBRACE (via LIANA), LIANA consensus, LRdb, NicheNet v2, OmniPath ligrecextra, Ramilowski 2015, connectomeDB2020, iTALK; secreted ligand; literature supported; PMID 10816592
20. FBLN1 (Fibulin-1): listed by CellTalkDB, Cellinker (via LIANA), ConnectomeDB2025, EMBRACE (via LIANA), LIANA consensus, LRdb, NicheNet v2, OmniPath ligrecextra, Ramilowski 2015, connectomeDB2020, iTALK; secreted ligand; literature supported; PMID 2527614
21. ICAM4 (Intercellular adhesion molecule 4): listed by CellTalkDB, Cellinker (via LIANA), ConnectomeDB2025, LIANA consensus, LRdb, NicheNet v1, NicheNet v2, OmniPath ligrecextra, Ramilowski 2015, connectomeDB2020, iTALK; plasma membrane ligand; literature supported; predicted; PMID 11435317, 16189514
22. LAMA1 (Laminin subunit alpha-1): listed by CellTalkDB, ConnectomeDB2025, EMBRACE (via LIANA), HPMR (via LIANA), LRdb, NicheNet v1, NicheNet v2, OmniPath ligrecextra, Ramilowski 2015, connectomeDB2020, iTALK; secreted ligand; literature supported; PMID 26198319, 32196115, 11278916, 9688542, 16413178, 10842354
23. LAMA2 (Laminin subunit alpha-2): listed by CellTalkDB, ConnectomeDB2025, EMBRACE (via LIANA), LRdb, NicheNet v1, NicheNet v2, OmniPath ligrecextra, Ramilowski 2015, Raredon 2019, connectomeDB2020, iTALK; secreted ligand; literature supported; stimulation; Laminins; PMID 11278916, 16413178
24. LAMC2 (Laminin subunit gamma-2): listed by CellTalkDB, ConnectomeDB2025, EMBRACE (via LIANA), LRdb, NicheNet v1, NicheNet v2, OmniPath ligrecextra, Ramilowski 2015, Raredon 2019, connectomeDB2020, iTALK; secreted ligand; literature supported; stimulation; Laminins; PMID 10842354, 16413178, 9624186
25. LGALS3BP (Galectin-3-binding protein): listed by CellTalkDB, Cellinker (via LIANA), ConnectomeDB2025, EMBRACE (via LIANA), LIANA consensus, LRdb, NicheNet v2, OmniPath ligrecextra, Ramilowski 2015, connectomeDB2020, iTALK; secreted ligand; literature supported; PMID 9501082, 16189514
26. RELN (Reelin): listed by CellTalkDB, ConnectomeDB2025, EMBRACE (via LIANA), HPMR (via LIANA), LRdb, NicheNet v1, NicheNet v2, OmniPath ligrecextra, Ramilowski 2015, connectomeDB2020, iTALK; secreted ligand; inferred from the human pair; literature supported; inhibition; PMID 10939329, 10725376
27. SPP1 (Osteopontin): listed by CellTalkDB, ConnectomeDB2025, EMBRACE (via LIANA), LRdb, NicheNet v1, NicheNet v2, OmniPath ligrecextra, Qiao 2014, Ramilowski 2015, connectomeDB2020, iTALK; secreted ligand; literature supported; stimulation; PMID 10593924, 7592829, 16005200, 19417209, 35414038, 39721032, 7537271, 27033701, 8910476
28. TIMP2 (Metalloproteinase inhibitor 2): listed by CellTalkDB, Cellinker (via LIANA), ConnectomeDB2025, EMBRACE (via LIANA), LIANA consensus, LRdb, NicheNet v2, OmniPath ligrecextra, Ramilowski 2015, connectomeDB2020, iTALK; secreted ligand; literature supported; PMID 16326706, 12887919
29. VCAN (Versican core protein): listed by CellTalkDB, Cellinker (via LIANA), ConnectomeDB2025, EMBRACE (via LIANA), LIANA consensus, LRdb, NicheNet v2, OmniPath ligrecextra, Ramilowski 2015, connectomeDB2020, iTALK; secreted ligand; literature supported; PMID 11805102
30. ADAM2 (Disintegrin and metalloproteinase domain-containing protein 2): listed by CellTalkDB, ConnectomeDB2025, LIANA consensus, LRdb, NicheNet v1, NicheNet v2, OmniPath ligrecextra, Ramilowski 2015, connectomeDB2020, iTALK; plasma membrane ligand; inferred from the human pair; literature supported; stimulation; PMID 9889149, 10518536
31. CD14 (Monocyte differentiation antigen CD14): listed by CellTalkDB, Cellinker (via LIANA), ConnectomeDB2025, EMBRACE (via LIANA), LIANA consensus, LRdb, OmniPath ligrecextra, Ramilowski 2015, connectomeDB2020, iTALK; plasma membrane ligand; literature supported; PMID 17274987
32. CHAD (Chondroadherin): listed by CellTalkDB, ConnectomeDB2025, EMBRACE (via LIANA), LRdb, NicheNet v1, NicheNet v2, OmniPath ligrecextra, Ramilowski 2015, connectomeDB2020, iTALK; secreted ligand; inferred from the human pair; literature supported; stimulation; PMID 9281592
33. FGA (Fibrinogen alpha chain): listed by CellTalkDB, ConnectomeDB2025, LIANA consensus, LRdb, NicheNet v1, NicheNet v2, OmniPath ligrecextra, Ramilowski 2015, connectomeDB2020, iTALK; secreted ligand; literature supported; predicted; stimulation; PMID 15031111, 11011154, 7716514
34. MATN1 (Matrilin-1): listed by Cellinker (via LIANA), ConnectomeDB2025, EMBRACE (via LIANA), LIANA consensus, LRdb, NicheNet v2, OmniPath ligrecextra, Ramilowski 2015, connectomeDB2020, iTALK; secreted ligand; inferred from the human pair; literature supported; PMID 10196235
35. SEMA7A (Semaphorin-7A): listed by CellTalkDB, ConnectomeDB2025, EMBRACE (via LIANA), LRdb, NicheNet v1, NicheNet v2, OmniPath ligrecextra, Ramilowski 2015, connectomeDB2020, iTALK; plasma membrane ligand; inferred from the human pair; literature supported; predicted; stimulation; PMID 7377534, 17377534
36. THBS1 (Thrombospondin-1): listed by CellTalkDB, ConnectomeDB2025, EMBRACE (via LIANA), LRdb, NicheNet v1, NicheNet v2, OmniPath ligrecextra, Ramilowski 2015, connectomeDB2020, iTALK; secreted ligand; literature supported; predicted; stimulation; PMID 15292271, 10196234, 12909644, 14699013
37. TNC (Tenascin): listed by CellTalkDB, ConnectomeDB2025, EMBRACE (via LIANA), LRdb, NicheNet v1, NicheNet v2, OmniPath ligrecextra, Ramilowski 2015, connectomeDB2020, iTALK; secreted ligand; literature supported; stimulation; PMID 14715956, 29259017, 7693733, 9219848
38. COL1A2 (Collagen alpha-2(I) chain): listed by CellTalkDB, ConnectomeDB2025, EMBRACE (via LIANA), LRdb, NicheNet v2, OmniPath ligrecextra, Ramilowski 2015, connectomeDB2020, iTALK; secreted ligand; inferred from the human pair; putative; stimulation; PMID 9685391, 30632962, 10464311, 31987794
39. LAMA5 (Laminin subunit alpha-5): listed by CellTalkDB, ConnectomeDB2025, EMBRACE (via LIANA), HPMR (via LIANA), LRdb, NicheNet v2, OmniPath ligrecextra, Ramilowski 2015, iTALK; putative; stimulation; PMID 32196115, 10194432, 16413178, 9624186, 10842354, 15677332, 34188035
40. MDK (Midkine): listed by CellTalkDB, ConnectomeDB2025, EMBRACE (via LIANA), LRdb, NicheNet v2, OmniPath ligrecextra, Ramilowski 2015, connectomeDB2020, iTALK; secreted ligand; putative; PMID 32196115, 15466886
41. NID1 (Nidogen-1): listed by CellTalkDB, ConnectomeDB2025, EMBRACE (via LIANA), LIANA consensus, LRdb, NicheNet v2, OmniPath ligrecextra, Ramilowski 2015, iTALK; inferred from the human pair; putative; PMID 32196115, 1527019
42. THBS2 (Thrombospondin-2): listed by CellTalkDB, ConnectomeDB2025, EMBRACE (via LIANA), LRdb, NicheNet v2, OmniPath ligrecextra, Ramilowski 2015, connectomeDB2020, iTALK; secreted ligand; literature supported; stimulation; PMID 15292271, 12909644, 14699013
43. VEGFA (Vascular endothelial growth factor A, long form): listed by CellTalkDB, ConnectomeDB2025, EMBRACE (via LIANA), LIANA consensus, LRdb, OmniPath ligrecextra, Qiao 2014, Ramilowski 2015, iTALK; putative; growth factor; PMID 32196115, 17363377
44. VEGFC (Vascular endothelial growth factor C): listed by CellTalkDB, ConnectomeDB2025, EMBRACE (via LIANA), LIANA consensus, LRdb, OmniPath ligrecextra, Qiao 2014, Ramilowski 2015, iTALK; inferred from the human pair; putative; growth factor; PMID 15590642
45. VTN (Vitronectin): listed by CellTalkDB, ConnectomeDB2025, EMBRACE (via LIANA), LRdb, NicheNet v1, NicheNet v2, OmniPath ligrecextra, Ramilowski 2015, iTALK; putative; stimulation; PMID 32196115, 7559467, 7716514
46. COL11A1 (Collagen alpha-1(XI) chain): listed by CellTalkDB, ConnectomeDB2025, EMBRACE (via LIANA), LRdb, NicheNet v2, OmniPath ligrecextra, Ramilowski 2015, iTALK; inferred from the human pair; putative; stimulation; PMID 32196115, 36233024
47. COL3A1 (Collagen alpha-1(III) chain): listed by CellTalkDB, ConnectomeDB2025, EMBRACE (via LIANA), LRdb, NicheNet v2, OmniPath ligrecextra, Ramilowski 2015, iTALK; putative; stimulation; PMID 14970208
48. COL4A3 (Collagen alpha-3(IV) chain): listed by CellTalkDB, ConnectomeDB2025, EMBRACE (via LIANA), LRdb, NicheNet v2, OmniPath ligrecextra, Ramilowski 2015, iTALK; putative; PMID 32196115, 10381815, 12682293
49. COL4A4 (Collagen alpha-4(IV) chain): listed by CellTalkDB, ConnectomeDB2025, EMBRACE (via LIANA), LRdb, NicheNet v2, OmniPath ligrecextra, Ramilowski 2015, iTALK; putative; stimulation; PMID 32196115, 10381815, 12123670
50. COL5A1 (Collagen alpha-1(V) chain): listed by CellTalkDB, ConnectomeDB2025, EMBRACE (via LIANA), LRdb, NicheNet v2, OmniPath ligrecextra, Ramilowski 2015, iTALK; putative; stimulation; PMID 32196115, 14970208
51. FGB (Fibrinogen beta chain): listed by CellTalkDB, LIANA consensus, LRdb, NicheNet v2, OmniPath ligrecextra, Ramilowski 2015, connectomeDB2020, iTALK; secreted ligand; literature supported; PMID 15031111
52. FGG (Fibrinogen gamma chain): listed by CellTalkDB, LIANA consensus, LRdb, NicheNet v2, OmniPath ligrecextra, Ramilowski 2015, connectomeDB2020, iTALK; secreted ligand; literature supported; PMID 15031111
53. LAMA4 (Laminin subunit alpha-4): listed by CellTalkDB, ConnectomeDB2025, EMBRACE (via LIANA), LRdb, NicheNet v2, OmniPath ligrecextra, Ramilowski 2015, iTALK; putative; stimulation; PMID 32196115, 10585296, 12454288
54. LAMB3 (Laminin subunit beta-3): listed by CellTalkDB, ConnectomeDB2025, EMBRACE (via LIANA), LRdb, NicheNet v2, OmniPath ligrecextra, Ramilowski 2015, iTALK; putative; stimulation; PMID 32196115, 12123670, 16413178
55. LAMC1 (Laminin subunit gamma-1): listed by CellTalkDB, ConnectomeDB2025, EMBRACE (via LIANA), LRdb, NicheNet v2, OmniPath ligrecextra, Ramilowski 2015, iTALK; putative; stimulation; PMID 32196115, 10585296, 11278916, 16413178, 9624186, 34188035
56. LAMC3 (Laminin subunit gamma-3): listed by CellTalkDB, EMBRACE (via LIANA), LRdb, NicheNet v1, NicheNet v2, OmniPath ligrecextra, Ramilowski 2015, iTALK; putative; stimulation; PMID 32196115
57. AGRN (Agrin): listed by CellTalkDB, ConnectomeDB2025, LIANA consensus, LRdb, NicheNet v1, NicheNet v2, OmniPath ligrecextra; inferred from the human pair; predicted; PMID 9367446
58. COL4A5 (Collagen alpha-5(IV) chain): listed by CellTalkDB, ConnectomeDB2025, LRdb, NicheNet v2, OmniPath ligrecextra, Ramilowski 2015, iTALK; putative; PMID 32196115, 10381815
59. COL4A6 (Collagen alpha-6(IV) chain): listed by CellTalkDB, ConnectomeDB2025, LRdb, NicheNet v2, OmniPath ligrecextra, Ramilowski 2015, iTALK; putative; stimulation; PMID 32196115, 10381815, 12123670
60. COL5A2 (Collagen alpha-2(V) chain): listed by CellTalkDB, EMBRACE (via LIANA), LRdb, NicheNet v2, OmniPath ligrecextra, Ramilowski 2015, iTALK; putative; stimulation; PMID 32196115
61. COL6A1 (Collagen alpha-1(VI) chain): listed by CellTalkDB, EMBRACE (via LIANA), LRdb, NicheNet v2, OmniPath ligrecextra, Ramilowski 2015, iTALK; putative; stimulation; PMID 32196115
62. COL6A2 (Collagen alpha-2(VI) chain): listed by CellTalkDB, EMBRACE (via LIANA), LRdb, NicheNet v2, OmniPath ligrecextra, Ramilowski 2015, iTALK; putative; stimulation; PMID 32196115
63. COL7A1 (Collagen alpha-1(VII) chain): listed by CellTalkDB, EMBRACE (via LIANA), LRdb, NicheNet v2, OmniPath ligrecextra, Ramilowski 2015, iTALK; putative; PMID 32196115
64. LGALS1 (Galectin-1): listed by CellTalkDB, Cellinker (via LIANA), ConnectomeDB2025, LIANA consensus, LRdb, NicheNet v2, connectomeDB2020; secreted ligand; PMID 14550305
65. PLAU (Urokinase-type plasminogen activator): listed by CellTalkDB, EMBRACE (via LIANA), LIANA consensus, LRdb, OmniPath ligrecextra, Ramilowski 2015, iTALK; putative; PMID 32196115
66. TGFB1 (Transforming growth factor beta-1 proprotein): listed by CellTalkDB, ConnectomeDB2025, LIANA consensus, LRdb, NicheNet v1, NicheNet v2, OmniPath ligrecextra; predicted; PMID 12415008, 28117447, 22278742, 25383667, 19115199, 27033701, 25617764, 31955848, 31792290
67. VEGFD (Vascular endothelial growth factor D): listed by CellTalkDB, ConnectomeDB2025, LIANA consensus, LRdb, NicheNet v2, OmniPath ligrecextra, Qiao 2014; inferred from the human pair; PMID 15590642
68. COL6A3 (Collagen alpha-3(VI) chain): listed by CellTalkDB, LRdb, NicheNet v2, OmniPath ligrecextra, Ramilowski 2015, iTALK; putative; stimulation; PMID 32196115
69. CSF2 (Granulocyte-macrophage colony-stimulating factor): listed by CellTalkDB, LIANA consensus, LRdb, OmniPath ligrecextra, Ramilowski 2015, iTALK; putative; PMID 32196115
70. DUSP18 (Dual specificity protein phosphatase 18): listed by HPMR (via LIANA), LRdb, NicheNet v1, NicheNet v2, OmniPath ligrecextra, iTALK; stimulation; PMID 15677332, 10842354
71. LAMB2 (Laminin subunit beta-2): listed by CellTalkDB, ConnectomeDB2025, LRdb, NicheNet v1, NicheNet v2, OmniPath ligrecextra; predicted; stimulation; PMID 32196115, 16413178
72. TGFB3 (Transforming growth factor beta-3 proprotein): listed by CellTalkDB, ConnectomeDB2025, LIANA consensus, LRdb, NicheNet v1, OmniPath ligrecextra; predicted; PMID 32196115, 12415008
73. COMP (Cartilage oligomeric matrix protein): listed by CellTalkDB, LRdb, NicheNet v1, NicheNet v2, OmniPath ligrecextra; stimulation; PMID 32196115
74. JAM3 (Junctional adhesion molecule C): listed by CellTalkDB, LIANA consensus, LRdb, NicheNet v2, OmniPath ligrecextra; PMID 32196115
75. LAMA3 (Laminin subunit alpha-3): listed by CellTalkDB, ConnectomeDB2025, LRdb, NicheNet v2, OmniPath ligrecextra; stimulation; PMID 32196115, 12123670, 16413178, 2032285
76. LUM (Lumican): listed by CellTalkDB, LIANA consensus, LRdb, NicheNet v2, OmniPath ligrecextra; PMID 32196115
77. CCN4 (CCN family member 4): listed by ConnectomeDB2025, LIANA consensus, NicheNet v2, connectomeDB2020; secreted ligand; PMID 29330021
78. CLEC11A (C-type lectin domain family 11 member A): listed by ConnectomeDB2025, LIANA consensus, NicheNet v2, connectomeDB2020; secreted ligand; PMID 30632962
79. COL16A1 (Collagen alpha-1(XVI) chain): listed by CellTalkDB, LRdb, NicheNet v2, OmniPath ligrecextra; PMID 32196115
80. COL9A1 (Collagen alpha-1(IX) chain): listed by CellTalkDB, LRdb, NicheNet v2, OmniPath ligrecextra; PMID 32196115
81. COL9A2 (Collagen alpha-2(IX) chain): listed by CellTalkDB, LRdb, NicheNet v2, OmniPath ligrecextra; PMID 32196115
82. COL9A3 (Collagen alpha-3(IX) chain): listed by CellTalkDB, LRdb, NicheNet v2, OmniPath ligrecextra; PMID 32196115
83. DSPP (Dentin sialophosphoprotein): listed by CellTalkDB, LRdb, NicheNet v2, OmniPath ligrecextra; PMID 32196115
84. HGF (Hepatocyte growth factor): listed by CellTalkDB, LIANA consensus, LRdb, OmniPath ligrecextra; PMID 32196115
85. PLA2G2A (Phospholipase A2, membrane associated): listed by ConnectomeDB2025, LIANA consensus, NicheNet v2, connectomeDB2020; secreted ligand; PMID 25398877, 18635536
86. SPON2 (Spondin-2): listed by ConnectomeDB2025, LIANA consensus, NicheNet v2, connectomeDB2020; secreted ligand; PMID 29440144, 16917498
87. ANGPT2 (Angiopoietin-2): listed by ConnectomeDB2025, NicheNet v1, NicheNet v2; predicted; PMID 16424009, 25635707
88. ANGPTL2 (Angiopoietin-related protein 2): listed by ConnectomeDB2025, NicheNet v2, connectomeDB2020; secreted ligand; inferred from the human pair; PMID 29074299
89. CX3CL1 (Fractalkine): listed by ConnectomeDB2025, NicheNet v1, NicheNet v2; predicted; PMID 23125415
90. JAM2 (Junctional adhesion molecule B): listed by ConnectomeDB2025, NicheNet v1, NicheNet v2; PMID 12070135
91. MIA (Melanoma-derived growth regulatory protein): listed by Cellinker (via LIANA), ConnectomeDB2025, NicheNet v2; PMID 16517605
92. VWF (von Willebrand factor): listed by Cellinker (via LIANA), ConnectomeDB2025, LIANA consensus; inferred from the human pair; PMID 10816592
93. ANGPTL4 (Angiopoietin-related protein 4): listed by ConnectomeDB2025, NicheNet v2; PMID 20952587
94. CD40LG (CD40 ligand): listed by ConnectomeDB2025, NicheNet v2; PMID 22461623, 33571526
95. COL10A1 (Collagen alpha-1(X) chain): listed by ConnectomeDB2025, NicheNet v2; PMID 38866293
96. COL11A2 (Collagen alpha-2(XI) chain): listed by ConnectomeDB2025, NicheNet v2; inferred from the human pair; PMID 36233024
97. COL13A1 (Collagen alpha-1(XIII) chain): listed by ConnectomeDB2025, NicheNet v2; PMID 33306155
98. COL4A2 (Collagen alpha-2(IV) chain): listed by ConnectomeDB2025, NicheNet v2; PMID 10381815, 12123670
99. COL8A1 (Collagen alpha-1(VIII) chain): listed by ConnectomeDB2025, NicheNet v2; PMID 39732719
100. COL8A2 (Collagen alpha-2(VIII) chain): listed by ConnectomeDB2025, NicheNet v2; PMID 39732719
101. FIGF: listed by Ramilowski 2015, iTALK; putative; growth factor
102. LGALS3 (Galectin-3): listed by ConnectomeDB2025, NicheNet v1; inferred from the human pair; predicted; PMID 38793619
103. THBS4 (Thrombospondin-4): listed by ConnectomeDB2025, NicheNet v2; PMID 32567740
104. ADAM28 (Disintegrin and metalloproteinase domain-containing protein 28): listed by ConnectomeDB2025; PMID 11724793
105. AGGF1 (Angiogenic factor with G patch and FHA domains 1): listed by ConnectomeDB2025; PMID 34551592
106. ANGPTL1 (Angiopoietin-related protein 1): listed by NicheNet v2
107. CCN1 (CCN family member 1): listed by NicheNet v2
108. CCN2 (CCN family member 2): listed by ConnectomeDB2025; PMID 21771732
109. CCN3 (CCN family member 3): listed by ConnectomeDB2025; PMID 12695522
110. CDH1 (Cadherin-1): listed by ConnectomeDB2025; PMID 12392763
111. CLDN11 (Claudin-11): listed by NicheNet v1; predicted
112. COL12A1 (Collagen alpha-1(XII) chain): listed by NicheNet v2
113. COL14A1 (Collagen alpha-1(XIV) chain): listed by NicheNet v2
114. COL15A1 (Collagen alpha-1(XV) chain): listed by NicheNet v2
115. COL17A1 (Collagen alpha-1(XVII) chain): listed by NicheNet v2
116. COL19A1 (Collagen alpha-1(XIX) chain): listed by NicheNet v2
117. COL20A1 (Collagen alpha-1(XX) chain): listed by NicheNet v2
118. COL21A1 (Collagen alpha-1(XXI) chain): listed by NicheNet v2
119. COL22A1 (Collagen alpha-1(XXII) chain): listed by NicheNet v2
120. COL24A1 (Collagen alpha-1(XXIV) chain): listed by NicheNet v2
121. COL26A1 (Collagen alpha-1(XXVI) chain): listed by NicheNet v2
122. COL27A1 (Collagen alpha-1(XXVII) chain): listed by NicheNet v2
123. COL28A1 (Collagen alpha-1(XXVIII) chain): listed by NicheNet v2
124. COL5A3 (Collagen alpha-3(V) chain): listed by NicheNet v2
125. COL6A5 (Collagen alpha-5(VI) chain): listed by NicheNet v2
126. COL6A6 (Collagen alpha-6(VI) chain): listed by NicheNet v2
127. CSPG4 (Chondroitin sulfate proteoglycan 4): listed by ConnectomeDB2025; inferred from the human pair; PMID 15181153
128. Calcium: listed by MetaLinksDB; metabolite binding; score 814; score 834
129. D-Mannose: listed by MetaLinksDB; metabolite binding; score 800
130. EDIL3 (EGF-like repeat and discoidin I-like domain-containing protein 3): listed by NicheNet v2
131. GP6 (Platelet glycoprotein VI): listed by Cellinker (via LIANA)
132. Guanosine diphosphate: listed by MetaLinksDB; metabolite activation; score 900
133. Guanosine triphosphate: listed by MetaLinksDB; metabolite activation; score 921
134. HSP90B1 (Endoplasmin): listed by NicheNet v1; predicted
135. ICAM5 (Intercellular adhesion molecule 5): listed by ConnectomeDB2025; inferred from the human pair; PMID 23015592
136. IL1B (Interleukin-1 beta): listed by ConnectomeDB2025; PMID 29030430
137. L1CAM (Neural cell adhesion molecule L1): listed by ConnectomeDB2025; PMID 8557754, 9396761
138. LGALS8 (Galectin-8): listed by ConnectomeDB2025; inferred from the human pair; PMID 10852818
139. LTB (Lymphotoxin-beta): listed by NicheNet v1; predicted
140. MET (Hepatocyte growth factor receptor): listed by Cellinker (via LIANA)
141. MFGE8 (Lactadherin): listed by ConnectomeDB2025; inferred from the human pair; PMID 27092791, 34041925
142. MMP9 (Matrix metalloproteinase-9): listed by NicheNet v1; predicted
143. NAMPT (Nicotinamide phosphoribosyltransferase): listed by NicheNet v2
144. NOV: listed by Qiao 2014
145. NTN4 (Netrin-4): listed by ConnectomeDB2025; inferred from the human pair; PMID 21799154
146. PCDHA1 (Protocadherin alpha-1): listed by NicheNet v2
147. PCDHA10 (Protocadherin alpha-10): listed by NicheNet v2
148. PCDHA11 (Protocadherin alpha-11): listed by NicheNet v2
149. PCDHA12 (Protocadherin alpha-12): listed by NicheNet v2
150. PCDHA13 (Protocadherin alpha-13): listed by NicheNet v2
151. PCDHA2 (Protocadherin alpha-2): listed by NicheNet v2
152. PCDHA3 (Protocadherin alpha-3): listed by NicheNet v2
153. PCDHA4 (Protocadherin alpha-4): listed by NicheNet v2
154. PCDHA5 (Protocadherin alpha-5): listed by NicheNet v2
155. PCDHA6 (Protocadherin alpha-6): listed by NicheNet v2
156. PCDHA7 (Protocadherin alpha-7): listed by NicheNet v2
157. PCDHA8 (Protocadherin alpha-8): listed by NicheNet v2
158. PCDHA9 (Protocadherin alpha-9): listed by NicheNet v2
159. PLAUR (Urokinase plasminogen activator surface receptor): listed by ConnectomeDB2025; PMID 11053440
160. PSEN1 (Presenilin-1): listed by NicheNet v1; predicted
161. SVEP1 (Sushi, von Willebrand factor type A, EGF and pentraxin domain-containing protein 1): listed by ConnectomeDB2025; PMID 35802072
162. TGFBI (Transforming growth factor-beta-induced protein ig-h3): listed by NicheNet v2
163. THY1 (Thy-1 membrane glycoprotein): listed by ConnectomeDB2025; PMID 25216363, 31672942
164. TIMP1 (Metalloproteinase inhibitor 1): listed by ConnectomeDB2025; PMID 16917503
165. TNFSF13B (Tumor necrosis factor ligand superfamily member 13B): listed by NicheNet v1; predicted
166. TNN (Tenascin-N): listed by NicheNet v2
167. TNR (Tenascin-R): listed by NicheNet v2
168. TNXB (Tenascin-X): listed by NicheNet v2
169. TSPAN1 (Tetraspanin-1): listed by Cellinker (via LIANA)
170. VEGFB (Vascular endothelial growth factor B): listed by NicheNet v1; predicted
171. vascular cell adhesion molecule 1 (VCAM1): listed by Kirouac 2010

Receptor: ITGB1
Protein name: Integrin beta-1